GRIN2A: pathway-derived functional interactions
Reactome functional interaction network. Organism: Homo sapiens.

GRIN2A acts on [catalysis] RAC1, RHOG, RHOJ, RHOQ.
GRIN2A is acted on by [activation] GRIA1, GRIA2, GRIA3, GRIA4.
GRIN2A is acted on by [catalysis] PKN1, PKN2, PKN3, PRKCA, PRKCB, PRKCD, PRKCE, PRKCG, PRKCH, PRKCI, PRKCQ, PRKCZ, SRC.
GRIN2A is functionally linked, without direction, to [same complex, same reaction] CALM3.
GRIN2A is functionally linked, without direction, to [same complex, shared input] ACTN2, BEGAIN, CAMK2A, CAMK2B, DAB1, DLG1, DLG2, DLG3, DLG4, FYN, GRIN1, GRIN2B, GRIN2C, GRIN2D, GRIN3A, GRIN3B, HTT, LRFN1, LRFN2, LRP8, LRRC7, NEFL, PDLIM5, RELN, SIPA1L1.
GRIN2A is functionally linked, without direction, to [same complex] GRIK1, GRIK2, GRIK3, GRIK4, GRIK5, HAP1.
GRIN2A is inhibited by (-) [inhibition] ERBB4, NRG1.